Organism: Prochlorococcus marinus subsp. pastoris (strain CCMP1986 / NIES-2087 / MED4)

Sub-pathway: spermidine from putrescine
Step 1 of 1: Polyamine aminopropyltransferase, gene speE (PMM1685), UniProt Q7UZI0, EC 2.5.1.16
  S-adenosyl 3-(methylsulfanyl)propylamine + putrescine = S-methyl-5'-thioadenosine + spermidine + H(+) [RHEA:12721]
  Location: Cytoplasm
  Function: Catalyzes the irreversible transfer of a propylamine group from the amino donor S-adenosylmethioninamine (decarboxy-AdoMet) to putrescine (1,4-diaminobutane) to yield spermidine.
  Evidence for the pathway: by sequence model

Pathway: spermidine biosynthesis (amine and polyamine biosynthesis) in Prochlorococcus marinus subsp. pastoris (strain CCMP1986 / NIES-2087 / MED4).
